terrein biosynthetic gene cluster (FunBGCs FBGC00532)

Organism: Aspergillus lentulus IFM 54703
Core enzymes: NR-PKS

Genes, in cluster order
- alterG (ALT_1261; GAQ03940.1; 534 aa, +): major facilitator superfamily transporter AlterG
- alterR (ALT_1262; GAQ03941.1; 620 aa, -): transcription factor AlterR
- alterF (ALT_1262; GAQ03941.1; 435 aa, -): Kelch-like protein AlterF
- alterE (ALT_1263; GAQ03942.1; 634 aa, +): laccase AlterE
- alterD (ALT_1264; GAQ03943.1; 623 aa, +): FAD-dependent monooxygenase AlterD
- alterC (ALT_1265; GAQ03944.1; 406 aa, +): FAD-dependent monooxygenase AlterC
- alterB (ALT_1266; GAQ03945.1; 1087 aa, -): polyketide synthase-like enzyme AlterB
- alterA (ALT_1267; GAQ03946.1; 2178 aa, +): polyketide synthase AlterA

References: PMID 36706030, doi:10.1021/jacs.2c13188